zymosterol ester, yeast-specific (cpd16896) in ModelSEED biochemistry

formula C1694H2993O101, charge 0

BiGG zymstest_SC

Formed in:
- 0.02 Palmitoyl-CoA + 0.03 strcoa + 0.015 Myristoyl-CoA + 0.01 Zymosterol + 0.655 Hexadecenoyl-CoA + 0.01 Hexacosanoyl-CoA + 0.27 Octadecenoyl-CoA <=> CoA + 0.935 H+ + 0.01 zymosterol ester, yeast-specific (rxn13416)
Consumed in:
- H2O + 0.01 zymosterol ester, yeast-specific <=> H+ + 0.02 Palmitate + 0.03 ocdca + 0.01 Zymosterol + 0.015 Myristic acid + 0.655 hexadecenoate + 0.01 hexacosanoate + 0.27 octadecenoate (rxn13417)